1-(9Z-octadecenoyl)-sn-glycero-3-phosphocholine + (9Z,12Z)-octadecadienoyl-CoA = 1-(9Z)-octadecenoyl-2-(9Z,12Z)-octadecadienoyl-sn-glycero-3-phosphocholine + CoA
Rhea reaction RHEA:37391

Left side:
- 1-(9Z-octadecenoyl)-sn-glycero-3-phosphocholine [1-O-oleoyl-sn-glycero-3-phosphocholine]: CHEBI:28610; formula C26H52NO7P, charge 0; SMILES CCCCCCCC/C=C\CCCCCCCC(=O)OC[C@@H](O)COP(=O)([O-])OCC[N+](C)(C)C
- (9Z,12Z)-octadecadienoyl-CoA [linoleoyl-CoA(4−)]: CHEBI:57383; formula C39H62N7O17P3S, charge -4; SMILES CCCCC/C=C\C/C=C\CCCCCCCC(=O)SCCNC(=O)CCNC(=O)[C@H](O)C(C)(C)COP(=O)([O-])OP(=O)([O-])OC[C@H]1O[C@@H](n2cnc3c(N)ncnc32)[C@H](O)[C@@H]1OP(=O)([O-])[O-]
Right side:
- 1-(9Z)-octadecenoyl-2-(9Z,12Z)-octadecadienoyl-sn-glycero-3-phosphocholine [1-oleoyl-2-linoleoyl-sn-glycero-3-phosphocholine]: CHEBI:74670; formula C44H82NO8P, charge 0; SMILES CCCCC/C=C\C/C=C\CCCCCCCC(=O)O[C@H](COC(=O)CCCCCCC/C=C\CCCCCCCC)COP(=O)([O-])OCC[N+](C)(C)C
- CoA [coenzyme A(4−)]: CHEBI:57287; formula C21H32N7O16P3S, charge -4; SMILES CC(C)(COP(=O)([O-])OP(=O)([O-])OC[C@H]1O[C@@H](n2cnc3c(N)ncnc32)[C@H](O)[C@@H]1OP(=O)([O-])[O-])[C@@H](O)C(=O)NCCC(=O)NCCS
Reaction SMILES (left to right): CCCCCCCC/C=C\CCCCCCCC(=O)OC[C@@H](O)COP(=O)([O-])OCC[N+](C)(C)C.CCCCC/C=C\C/C=C\CCCCCCCC(=O)SCCNC(=O)CCNC(=O)[C@H](O)C(C)(C)COP(=O)([O-])OP(=O)([O-])OC[C@H]1O[C@@H](N2C=NC3=C2N=CN=C3N)[C@H](O)[C@@H]1OP(=O)([O-])[O-]>>CCCCC/C=C\C/C=C\CCCCCCCC(=O)O[C@H](COC(=O)CCCCCCC/C=C\CCCCCCCC)COP(=O)([O-])OCC[N+](C)(C)C.CC(C)(COP(=O)([O-])OP(=O)([O-])OC[C@H]1O[C@@H](N2C=NC3=C2N=CN=C3N)[C@H](O)[C@@H]1OP(=O)([O-])[O-])[C@@H](O)C(=O)NCCC(=O)NCCS
Status: approved, chemically balanced.
Gene Ontology function: GO:0047184 1-acylglycerophosphocholine O-acyltransferase activity
Specific form of: (9Z,12Z)-octadecadienoyl-CoA + a 1-acyl-sn-glycero-3-phosphocholine = 1-acyl-2-(9Z,12Z)-octadecadienoyl-sn-glycero-3-phosphocholine + CoA (RHEA:37563)

Enzymes curated in Swiss-Prot (6 proteins, 5 organisms):
- Arabidopsis thaliana (Mouse-ear cress): LPCAT1, Lysophospholipid acyltransferase 1 (F4IDU4; physiological direction left-to-right; experimental; PMID:24189065); LPCAT2, Lysophospholipid acyltransferase 2 (Q9CAN8; physiological direction left-to-right; experimental; PMID:24189065)
- Homo sapiens (Human): LPCAT3, Lysophospholipid acyltransferase 5 (Q6P1A2; physiological direction left-to-right; experimental; PMID:18772128)
- Bos taurus (Bovine): LPCAT3, Lysophospholipid acyltransferase 5 (Q3SZL3; physiological direction left-to-right; by similarity)
- Mus musculus (Mouse): Lpcat3, Lysophospholipid acyltransferase 5 (Q91V01; physiological direction left-to-right; by similarity)
- Rattus norvegicus (Rat): Lpcat3, Lysophospholipid acyltransferase 5 (Q5FVN0; physiological direction left-to-right; by similarity)

Literature: PMID:18772128, PMID:24189065
